EPCIP (Homo sapiens): relations recorded in Comparative Toxicogenomics Database
Gene-to-gene relations here were derived automatically, often by joining two papers through a shared chemical. They need not mean that one gene acts on the other.

EPCIP has its state changed by AQP7 [PMID 11972053, 32406909]; AQP9 [PMID 11972053, 19341753, 32406909]; AS3MT [PMID 28537708, 32406909]; CTSL [PMID 23968587, 32406909]; GSTO1 [PMID 16930657, 32406909]; PNP [PMID 12928150, 19248796, 32406909]; SLCO1B1 [PMID 16479312, 32406909].
EPCIP is affected by N,N-diethyl-m-toluamide [PMID 27091632]; arsenite(3-) [PMID 32406909]; benzo[a]pyrene [PMID 27901495]; fipronil [PMID 27091632]; propanal [PMID 26079696]; rotenone [PMID 29955902]; silicon dioxide [PMID 25895662].
EPCIP is in a complex with G3BP1.